4-(methylnitrosamino)-1-(3-pyridyl)-1-butan-1-ol
Rattus norvegicus, Comparative Toxicogenomics Database, MeSH C099565

Effects on cell and tissue processes:
- [Tobacco Smoke Pollution results in increased xenobiotic metabolic process] which results in increased abundance of 4-(methylnitrosamino)-1-(3-pyridyl)-1-butan-1-ol, in Urine (PMID 27793746, 27818348)
